Relations of Homo sapiens CDC42SE2 in Comparative Toxicogenomics Database, through Pathway Commons
Pathway Commons computed the links between genes from records about chemicals. Many just mean that two genes share a chemical or a treatment in the cited papers.

CDC42SE2 is affected by (-)-epigallocatechin 3-gallate [PMID 22079256]; 2,3,7,8-tetrachlorodibenzodioxine [PMID 19684285]; CGP 52608 [PMID 28238834]; aflatoxin B1 [PMID 27153756]; all-trans-retinoic acid [PMID 33167477]; aristolochic acid A [PMID 33212167]; benzo[a]pyrene diol epoxide I [PMID 19150397]; benzoates [PMID 29472718]; bortezomib [PMID 20977926]; caffeine [PMID 35688186]; copper(II) sulfate [PMID 19549813]; cycloheximide [PMID 19684285]; dicrotophos [PMID 28302478]; entinostat [PMID 27188386]; nickel atom [PMID 24768652, 25583101]; potassium chromate [PMID 22079256]; sunitinib [PMID 31533062]; thimerosal [PMID 27188386]; valproic acid [PMID 23179753].
CDC42SE2 is in a complex with RORA.